Mathematical model of type I IFN signaling pathway
Transient oscillatory dynamics of interferon beta signaling in macrophages. Inna Pertsovskaya, et al. BMC Syst Biol. 2013;7:59-59. PMC3711797, F4

Mathematical model of type I IFN signaling pathway. Graphical representation of the biological processes modeled.

Text mining of the figure suggests these Homo sapiens genes: SOCS1, STAT1, IRF1
Text mining of the figure suggests these Mus musculus genes: Socs1, Stat1, Irf1
